Organism: Homo sapiens
Category: Metabolite Pathway / Metabolic

Proteins:
Solute carrier organic anion transporter family member 1B1 (SLCO1B1, Q9Y6L6)

Compounds and other labels in the diagram:
Liver

Summary:
Bromotheophylline is a drug that is not metabolized by the human body as determined by current research and biotransformer analysis. Bromotheophylline passes through the liver and is then excreted from the body mainly through the kidney.

References:
PMID 29126136, PMID 10358072, PMID 10601278, PMID 10644574

Pathway: Bromotheophylline Drug Metabolism (SMP0130757, PW132425)